Reaction: propanoyl-CoA:phosphate propanoyltransferase
KEGG reaction R00921

## Equation
Propanoyl-CoA + Orthophosphate <=> Propanoyl phosphate + CoA

## Compounds
Orthophosphate (C00009, H3PO4)
CoA (C00010, C21H36N7O16P3S)
Propanoyl-CoA (C00100, C24H40N7O17P3S)
Propanoyl phosphate (C02876, C3H7O5P)

## Substrate-product pairs
CoA / Propanoyl-CoA (RC00004)
Propanoyl-CoA / Propanoyl phosphate (RC02816)

## Pathways
Propanoate metabolism (map00640)
Metabolic pathways (map01100)

## Enzymes
phosphate propanoyltransferase (EC 2.3.1.222)
phosphate acetyltransferase (EC 2.3.1.8)

## Orthologs
phosphate acetyltransferase (pta, K00625)
phosphate acetyltransferase (pta, K13788): E. coli pta
phosphate propanoyltransferase (pduL, K13923)
putative phosphotransacetylase (K15024)

## Cross-references
RHEA: 28049

## References
Hesslinger C et al. Novel keto acid formate-lyase and propionate kinase enzymes are components of an anaerobic pathway in Escherichia coli that degrades L-threonine to propionate. Mol Microbiol 27:477-92 (1998) PMID:9484901
